TRERF1 (transcriptional regulating factor 1)
Homo sapiens, CollecTRI

Content: signed transcription factor to target gene interactions collected from curated and text-mined resources

Activated targets (6):
- CDKN1A (cyclin dependent kinase inhibitor 1A): ExTRI, GOA, NTNU curated; PMID 15899840, 17015480
- CDKN1B (cyclin dependent kinase inhibitor 1B): ExTRI, GOA, NTNU curated; PMID 15899840, 17015480
- CYP11A1 (cytochrome P450 family 11 subfamily A member 1): ExTRI, GOA; PMID 11349124, 12101186
- CYP17A1 (cytochrome P450 family 17 subfamily A member 1): ExTRI, GEREDB; PMID 15072559
- FOXP3 (forkhead box P3): ExTRI, NTNU curated; PMID 21480212
- PGR (progesterone receptor): GOA; PMID 17015480

Repressed targets (7):
- CCR5 (C-C motif chemokine receptor 5): GEREDB; PMID 12915736
- LILRB1 (leukocyte immunoglobulin like receptor B1): TRRUST; PMID 18652845
- CD40 (CD40 molecule): TRRUST; PMID 18652845
- LILRB2 (leukocyte immunoglobulin like receptor B2): TRRUST; PMID 18652845
- LILRB4 (leukocyte immunoglobulin like receptor B4): TRRUST; PMID 18652845
- CD80 (CD80 molecule): TRRUST; PMID 18652845
- CD86 (CD86 molecule): TRRUST; PMID 18652845

Targets with no sign in the literature, counted as activated by default (3):
- CCR7 (C-C motif chemokine receptor 7): TRRUST; PMID 17006331
- CDKN2A (cyclin dependent kinase inhibitor 2A): HTRI; PMID 19340300
- IL4 (interleukin 4): ExTRI; PMID 21480212
